Lhx4 (MGI:MGI:101776)
GO-CAM causal activity model. Organism: Mus musculus.

Annotated activities:
- Lhx4 acts causally upstream of or within animal organ morphogenesis [mutant phenotype: PMID 12183375]
- Lhx4 acts causally upstream of or within negative regulation of apoptotic process [mutant phenotype: PMID 12183375]
- Lhx4 acts causally upstream of or within medial motor column neuron differentiation (occurs in tail spinal cord; results in acquisition of features of motor neuron) [genetic interaction: PMID 9865699]
- Lhx4 acts causally upstream of or within motor neuron axon guidance (occurs in motor neuron; occurs in tail spinal cord) [genetic interaction: PMID 9865699]
- Lhx4 acts causally upstream of or within placenta development [genetic interaction: PMID 18425848]
Other statements:
- Lhx4 (located in intracellular anatomical structure (part of motor neuron)) [direct assay: PMID 10482234]